Riboflavin biosynthesis in Salinispora tropica (strain ATCC BAA-916 / DSM 44818 / JCM 13857 / NBRC 105044 / CNB-440)

Class: Cofactor biosynthesis

Sub-pathway: 2-hydroxy-3-oxobutyl phosphate from D-ribulose 5-phosphate
Step 1 of 1: Riboflavin biosynthesis protein RibBA, gene ribBA (Strop_1877), UniProt A4X639, EC 4.1.99.12, 3.5.4.25
  D-ribulose 5-phosphate = (2S)-2-hydroxy-3-oxobutyl phosphate + formate + H(+) [RHEA:18457]
  GTP + 4 H2O = 2,5-diamino-6-hydroxy-4-(5-phosphoribosylamino)-pyrimidine + formate + 2 phosphate + 3 H(+) [RHEA:23704]
  Cofactors: Mg(2+), Mn(2+), Zn(2+)
  Evidence for the pathway: by sequence model

Sub-pathway: 5-amino-6-(D-ribitylamino)uracil from GTP
Step 1 of 4: Riboflavin biosynthesis protein RibBA, gene ribBA (Strop_1877), UniProt A4X639, EC 4.1.99.12, 3.5.4.25
  D-ribulose 5-phosphate = (2S)-2-hydroxy-3-oxobutyl phosphate + formate + H(+) [RHEA:18457]
  GTP + 4 H2O = 2,5-diamino-6-hydroxy-4-(5-phosphoribosylamino)-pyrimidine + formate + 2 phosphate + 3 H(+) [RHEA:23704]
  Cofactors: Mg(2+), Mn(2+), Zn(2+)
  Evidence for the pathway: by sequence model
